# DYNC1I1
Organism: Homo sapiens
Identifier: O14576
Protein name: Cytoplasmic dynein 1 intermediate chain 1

Regulation collected from pathway and interaction resources:
- AR (Androgen receptor) regulates transcription of DYNC1I1 [HTRIdb; PMID 20610535]
- CTNNB1 (Catenin beta-1) induces transcription of DYNC1I1 [TFactS; PMID 15592430]
- Binding partners, no direction known: BICD1 [HPRD, InnateDB; PMID 17139249]; DCTN1 [BioGRID, HINT, Lit-BM-17, SPIKE; PMID 23475693, 21900206, 22956769, 16189514]; DYNLL1 [HINT, HPRD, Lit-BM-17; PMID 11148209, 12475239, 33961781, 20921139]; DYNLL2 [HINT, HPRD, IntAct, SPIKE; PMID 33961781, 16189514]; DYNLRB1 [HINT, HPRD, NetPath, SPIKE; PMID 33961781, 16189514, 12475967]; DYNLT1 [HINT, HPRD; PMID 12475239, 33961781, 8943288]; NDEL1 [HINT, SPIKE; PMID 19927128, 22159412]; STAU1 [HPRD, SPIKE; PMID 15121898]

Intercellular roles and location: intracellular
NetPath pathways: Transforming growth factor beta (TGF-beta) receptor